GET3: pathway-derived functional interactions
Reactome functional interaction network. Organism: Homo sapiens.

GET3 acts on [catalysis, same complex, shared input] BAG6, GET4, SGTA, UBL4A.
GET3 acts on and is acted on by [catalysis, same complex, shared input] ALDH3A2, CYB5A, EMD, HMOX1, OTOF, SEC61B, SEC61G, SERP1, STX1A, STX5, UBE2J2, VAMP2, VAPA.
GET3 is functionally linked, without direction, to [same complex, shared input] APP, CAMLG, GET1, PRNP.